Pathway figure: DMAP-Catalyzed One-Pot Synthesis of Quinazoline-2,4-diones from 2-Aminobenzamides and Di-tert-butyl Dicarbonate
Paper: DMAP-Catalyzed One-Pot Synthesis of Quinazoline-2,4-diones from 2-Aminobenzamides and Di-tert-butyl Dicarbonate. Hui Chen, et al. ACS Omega. 2020 Apr 28;5(16):9614-9623. PMC7191844, Scheme 5

Caption: . Proposed Pathway for the Synthesis of Quinazolinediones with (Boc)2O–DMAP.
